# scyllo-inosamine-4-phosphate amidinotransferase 1
KEGG ortholog K04340
Symbol: strB1
EC: 2.1.4.2

Reactions catalysed:
* L-Arginine + 1-Amino-1-deoxy-scyllo-inositol 4-phosphate <=> L-Ornithine + 1-Guanidino-1-deoxy-scyllo-inositol 4-phosphate (R03477)

Pathways:
* Streptomycin biosynthesis (map00521)
* Biosynthesis of secondary metabolites (map01110)

Functional classification:
* Enzymes > 2. Transferases > 2.1  Transferring one-carbon groups > 2.1.4  Amidinotransferases > 2.1.4.2  scyllo-inosamine-4-phosphate amidinotransferase

Cross-references:
* GO: 0015069
